L-arginine degradation IV (arginine decarboxylase/agmatine deiminase pathway) (MetaCyc pathway)

3 reactions in ModelSEED biochemistry, ordered through shared intermediates.

1. L-Arginine + H+ => CO2 + Agmatine
  L-arginine carboxy-lyase (agmatine-forming), rxn00405; EC 4.1.1.19
2. H2O + Agmatine => NH3 + N-Carbamoylputrescine
  Agmatine iminohydrolase, rxn01029; EC 3.5.3.12
3. H2O + 2 H+ + N-Carbamoylputrescine => CO2 + NH3 + Putrescine
  N-Carbamoylputrescine amidohydrolase, rxn00853; EC 3.5.1.53

Classes: Putrescine Biosynthesis; L-arginine Degradation; Amine and Polyamine Biosynthesis; Proteinogenic Amino Acid Degradation; Amino Acid Degradation; Degradation/Utilization/Assimilation

Contained in: superpathway of polyamine biosynthesis II

Contains: arginine dependent acid resistance